The Che1 pathway in Azospirillum brasilence
Chemosensory Signaling Systems That Control Bacterial Survival. Kuang He, et al. Trends Microbiol. ;22(7):389-398. PMC4273944, Figure 4

The Che1 pathway in Azospirillum brasilence. The Che1 pathway plays minor roles in chemotaxis and aerotaxis and to modulate production of exopolysaccharide, which is required for clumping and flocculation.

Possible Homo sapiens genes, matched automatically to the figure's text: CCL2, AKR1B10, MCM8
